Organism: Homo sapiens

Complexes listed under this subunit:
1. Adenosine_byNT5E_and_[this subunit]: NT5E, [this subunit] [CellChatDB, CellPhoneDB]

Subunit: SLC29A2